# Capensinidin
KEGG compound C08595

## Properties
  Formula: C18H17O7
  Exact mass: 345.0974
  Mol weight: 345.32

## Classification
  Lipids > PK  Polyketides > PK12 Flavonoids > PK1201 Anthocyanidins

## Cross-references
  CAS: 19077-85-1
  PubChem: 10788
  NIKKAJI: J2.682.783C
